Multifunctional cyclase-dehydratase-3-O-methyl transferase TcmN (tcmN, UniProt A0A089XH06)

Organism: not recorded

Reactions catalysed
Tetracenomycin D3 <=> Tetracenomycin B3